yeast-GEM: Arginine and proline metabolism
Organism: Saccharomyces cerevisiae S288C
31 reactions and 19 genes.

- H+ + S-adenosyl-L-methionine => carbon dioxide + S-adenosylmethioninamine in the cytoplasm. adenosylmethionine decarboxylase (EC 4.1.1.50), encoded by SPE2. PMID 3087344.
- putrescine + S-adenosylmethioninamine => 5'-S-methyl-5'-thioadenosine + H+ + spermidine in the cytoplasm. spermidine synthase (EC 2.5.1.16), encoded by SPE3.
- H2O [cytoplasm] + spermidine [cytoplasm] + ubiquinone-6 [mitochondrion] => 4-aminobutanal [cytoplasm] + trimethylenediamine [cytoplasm] + ubiquinol-6 [mitochondrion]. deoxyhypusine synthase, cytosolic/mitochondrial (EC 2.5.1.46), encoded by DYS1.
- 4-aminobutanal + H2O + NADP(+) <=> gamma-aminobutyrate + 2 H+ + NADPH in the cytoplasm. 4-Aminobutyraldehyde:NAD+ oxidoreductase (EC 1.2.1.3), encoded by HFD1. added after new annotation (PR #142)
- 4-aminobutanal + H2O + NAD => gamma-aminobutyrate + 2 H+ + NADH in the cytoplasm. 4-aminobutanal:NAD+ 1-oxidoreductase; 4-aminobutyraldehyde:NAD+ oxidoreductase (EC 1.2.1.3), encoded by HFD1. added after new annotation (PR #142)
- S-adenosylmethioninamine + spermidine => 5'-S-methyl-5'-thioadenosine + H+ + spermine in the cytoplasm. spermine synthase (EC 2.5.1.22), encoded by SPE4.
- H2O + oxygen + spermine => 3-aminopropanal + hydrogen peroxide + spermidine in the cytoplasm. poylamine oxidase (EC 1.5.3.17), encoded by FMS1. PMID 12670477.
- acetyl-CoA + spermidine => coenzyme A + H+ + N(1)-acetylspermidine in the cytoplasm. spermidine acetyltransferase, no gene assigned.
- H2O + N(1)-acetylspermidine + oxygen => 3-aminopropanal + hydrogen peroxide + N-acetylputrescine in the cytoplasm. polyamine oxidase (EC 1.5.3.17), encoded by FMS1. PMID 12670477.
- acetyl-CoA + spermine => coenzyme A + H+ + N(1)-acetylspermine in the cytoplasm. diamine transaminase, encoded by PAA1.
- H2O + N(1)-acetylspermine + oxygen => 3-aminopropanal + hydrogen peroxide + N(1)-acetylspermidine in the cytoplasm. poylamine oxidase (EC 1.5.3.17), encoded by FMS1. PMID 12670477.
- 4-guanidinobutanamide + H2O => 4-guanidinobutanoic acid + ammonium in the cytoplasm. amidase (EC 6.3.5.7), encoded by AMD2 or HER2.
- 4-aminobutanal + H2O + NAD => gamma-aminobutyrate + 2 H+ + NADH in the mitochondrion. Aminobutyraldehyde dehydrogenase (EC 1.2.1.5), encoded by ALD4.
- 1-pyrroline-3-hydroxy-5-carboxylic acid + 2 H2O + NAD <=> erythro-4-hydroxy-L-glutamic acid + H+ + NADH in the mitochondrion. L-1-pyrroline-3-hydroxy-5-carboxylate dehydrogenase (EC 1.2.1.88), encoded by PUT2.
- H2O + L-4-hydroxyglutamic semialdehyde + NAD <=> erythro-4-hydroxy-L-glutamic acid + 2 H+ + NADH in the mitochondrion. L-4-hydroxyglutamate semialdehyde dehydrogenase (EC 1.2.1.88), encoded by PUT2.
- 2-oxoglutarate + erythro-4-hydroxy-L-glutamic acid => 4-hydroxy-2-oxoglutarate + L-glutamate in the mitochondrion. L-erythro-4-hydroxyglutamate:2-oxoglutarate aminotransferase (EC 2.6.1.1), encoded by AAT1.
- 2-oxoglutarate + erythro-4-hydroxy-L-glutamic acid => 4-hydroxy-2-oxoglutarate + L-glutamate in the cytoplasm. L-erythro-4-hydroxyglutamate:2-oxoglutarate aminotransferase (EC 2.6.1.1), encoded by AAT2.
- ATP + L-glutamate => ADP + L-gamma-glutamyl phosphate in the cytoplasm. glutamate 5-kinase (EC 2.7.2.11), encoded by PRO1.
- H+ + L-gamma-glutamyl phosphate + NADPH => L-glutamic 5-semialdehyde + NADP(+) + phosphate in the cytoplasm. glutamate-5-semialdehyde dehydrogenase (EC 1.2.1.41), encoded by PRO2.
- L-glutamic 5-semialdehyde <=> 1-pyrroline-5-carboxylate + H+ + H2O in the cytoplasm. L-glutamate 5-semialdehyde dehydratase, no gene assigned.
- 1-pyrroline-5-carboxylate + 2 H+ + NADPH => L-proline + NADP(+) in the cytoplasm. pyrroline-5-carboxylate reductase (EC 1.5.1.2), encoded by PRO3.
- 2-oxoglutarate + erythro-4-hydroxy-L-glutamic acid => 4-hydroxy-2-oxoglutarate + L-glutamate in the peroxisome. L-erythro-4-hydroxyglutamate:2-oxoglutarate aminotransferase (EC 2.6.1.1), encoded by AAT2.
- H+ + ornithine => carbon dioxide + putrescine in the cytoplasm. ornithine decarboxylase (EC 4.1.1.17), encoded by SPE1.
- 2-oxoglutarate + ornithine => L-glutamate + L-glutamic 5-semialdehyde in the cytoplasm. ornithine transaminase (EC 2.6.1.13), encoded by CAR2.
- FAD + L-proline => 1-pyrroline-5-carboxylate + FADH2 in the mitochondrion. proline oxidase (NAD) (EC 1.5.5.2), encoded by PUT1.
- 1-pyrroline-3-hydroxy-5-carboxylic acid + H+ + H2O => L-4-hydroxyglutamic semialdehyde in the mitochondrion. L-1-pyrroline-3-hydroxy-5-carboxylate spontaneous conversion to L-4-hydroxyglutamate semialdehyde, no gene assigned.
- H2O + NAD + N4-Acetylaminobutanal <=> 2 H+ + NADH + 4-Acetamidobutanoate in the cytoplasm. N4-Acetylaminobutanal:NAD+ oxidoreductase (EC 1.2.1.3), encoded by HFD1. added after new annotation (PR #142)
- N-phosphocreatine => phosphate + creatinine in the cytoplasm. R07420, no gene assigned. added after the Biolog update (PR #149); seed:rxn05129;N-phosphocreatine_P Source
- ADP + H+ + N(omega)-phospho-L-arginine <=> ATP + L-arginine in the cytoplasm. ATP:L-arginine Nomega-phosphotransferase (EC 2.7.3.3), no gene assigned. added after the Biolog update (PR #149); rhea:22940;N(omega)-phospho-L-arginine_P Source
- 1-pyrroline-3-hydroxy-5-carboxylic acid + 2 H+ + NADPH => NADP(+) + trans-4-hydroxy-L-proline in the cytoplasm. L-hydroxyproline reductase (NADP) (EC 1.5.1.2), encoded by PRO3.
- NAD + trans-4-hydroxy-L-proline <=> 1-pyrroline-3-hydroxy-5-carboxylic acid + 2 H+ + NADH in the cytoplasm. trans-4-hydroxy-L-proline dehydrogenase (EC 1.5.1.2), encoded by PRO3. New rxns from databases curation (PR #304)